Relations of Homo sapiens MIR643 in Comparative Toxicogenomics Database, through Pathway Commons

MIR643 is affected by bisphenol A [PMID 31601247]; fulvestrant [PMID 31601247].